GABA-A receptor, alpha4-beta1-gamma2 complex
Organism: Homo sapiens
Complex Portal accession: CPX-8723
Also called: GABA-A (a4-b1-g2) receptor; GABRA4/GABRB1/GABRG2 receptor; GABA-A alpha4/beta1/gamma2 receptor; Gamma-aminobutyric acid (GABA-A) receptor
Assembly: Heteropentamer

Ligand-gated chloride channel which acts as the main driver of fast inhibitory neurotransmission in the nervous system. GABA (CHEBI:16865), the major inhibitory neurotransmitter in the vertebrate brain, mediates neuronal inhibition by binding to the GABA/benzodiazepine receptor and opening a chloride ion-selective pore. GABA-A receptors assemble in specific combinations of receptor subunits from a pool of nineteen in a cell-type specific manner, giving rise to receptors with distinct distributions and functions in both physiological and disease states. Their many allosteric sites, which bind compounds with anticonvulsant, anti-anxiety, analgesic, sedative and anaesthetic properties make GABA-A receptors attractive drug targets.

Properties: Most GABAA receptors contain one type of alpha and beta subunit, and a single gamma polypeptide in a ratio of 2:2:1; GABA-A receptor, alpha-4/beta-1/gamma-2 (a4b1g2) assembly is thought to contain 2 x a4, 2 x b1 and 1 x g2 subunits, arranged around a central chloride ion channel in a symmetrical fashion. Neurotransmitter binding site is typically at the extracellular interface between two neighboring subunits, where the principal face (+) is made up of three loops (A, B, and C), and the complementary face (-) of three beta-strands and one loop (D, E, F, or G). Binding sites for GABA and benzodiazepine are thought to be at the b1+/a4- and a4+/g2- at the principal and complementary interfaces, respectively. Receptor components comprise an extracellular domain (ECD) rich in beta-sheets, a transmembrane domain (TMD) consisting of four alpha helices, and two intracellular, unstructured loops; a short M1-2 and a longer M3-4 loop, connecting the alpha-helices. The ECDs harbor the sites for the natural agonist GABA and drugs, such as benzodiazepines, while the TMD hosts the binding site for allosteric modulators such as endogenous neurosteroids.

Gene Ontology: extrasynaptic signaling via GABA (GO:0160001); GABA receptor complex (GO:1902711); chloride channel complex (GO:0034707); GABA-gated chloride ion channel activity (GO:0022851); negative regulation of synaptic transmission, GABAergic (GO:0032229)

Components:
GABRB1 (Gamma-aminobutyric acid receptor subunit beta-1, UniProt P18505), 2 copies
GABRG2 (Gamma-aminobutyric acid receptor subunit gamma-2, UniProt P18507), 1 copy
GABRA4 (Gamma-aminobutyric acid receptor subunit alpha-4, UniProt P48169), 2 copies

Ligands: Gamma-aminobutyric acid (CHEBI:16865)
Disease: Implicated in a variety of neurological and neuropsychiatric disorders resulting from the dysregulation of GABAergic synapses, including epilepsy, eating disorders, autism and bipolar disorders.
Rhea reactions: RHEA:29823
Evidence: biological system reconstruction evidence based on paralogy evidence used in manual assertion (ECO:0005546)
References: PMID 18790874, PMID 35355020, PMID 30447328, PMID 9014148, PMID 33234346